Phosphorylcholine
Danio rerio, Comparative Toxicogenomics Database, MeSH D010767

Effects on cell and tissue processes:
- [[chromic chloride results in increased abundance of Chromium] which affects lipid metabolic process] which results in increased abundance of Phosphorylcholine, in Embryo, Nonmammalian (PMID 36727205)
- [[Potassium Dichromate results in increased abundance of Chromium] which affects lipid metabolic process] which results in increased abundance of Phosphorylcholine, in Embryo, Nonmammalian (PMID 36727205)
- [Acrylamide results in increased neurotransmitter metabolic process] which results in increased abundance of Phosphorylcholine, in Brain (PMID 29784925)
